Cell Adhesion Molecules
KEGG BRITE hierarchy ko04515

[Immunoglobulin superfamily]
NCAM1/2
  K06491 NCAM, CD56; neural cell adhesion molecule
ICAM
  K06490 ICAM1, CD54; intercellular adhesion molecule 1
  K06523 ICAM2, CD102; intercellular adhesion molecule 2
  K06486 ICAM3, CD50; intercellular adhesion molecule 3
  K06581 ICAM4, CD242; intercellular adhesion molecule 4
  K06769 ICAM5, TLCN; intercellular adhesion molecule 5
VCAM
  K06527 VCAM1, CD106; vascular cell adhesion molecule 1
MPZ family
  K06770 MPZ; myelin protein zero
  K27315 MPZL1; myelin protein zero-like protein 1
  K27316 MPZL2; myelin protein zero-like protein 2
  K27317 MPZL3; myelin protein zero-like protein 3
CTX family
  K06788 CXADR, CAR; coxsackievirus and adenovirus receptor
  K06791 IGSF11; immunoglobulin superfamily, member 11
  K06789 ASAM, CLMP; adipocyte-specific adhesion molecule
  K06790 GPA33; cell surface A33 antigen
  K06089 F11R, JAM1, CD321; junctional adhesion molecule 1
  K06735 JAM2, CD322; junctional adhesion molecule 2
  K06785 JAM3; junctional adhesion molecule 3
  K06786 JAM4, JCAM; junctional adhesion molecule 4
  K28137 JAML; junctional adhesion molecule-like
  K06787 ESAM; endothelial cell adhesion molecule
SIRP family
  K06551 SIRPA_B1_G, CD172; signal-regulatory protein alpha/beta1/gamma
  K16826 SIRPB2; signal-regulatory protein beta 2
Nectin family
  K06081 NECTIN1, PVRL1, CD111; poliovirus receptor-related protein 1
  K06531 NECTIN2, PVRL2, CD112; poliovirus receptor-related protein 2
  K06592 NECTIN3, PVRL3, CD113; poliovirus receptor-related protein 3
  K06593 NECTIN4, PVRL4; poliovirus receptor-related 4
  K06780 CADM3, IGSF4B, NECL1, TSLL1; cell adhesion molecule 3
  K06781 CADM1, IGSF4, NECL2, TSLC1; cell adhesion molecule 1
  K06782 CADM2, IGSF4D, NECL3; cell adhesion molecule 2
  K06783 CADM4, IGSF4C, TSLL2; cell adhesion molecule 4
  K06539 PVR, NECL5, CD155; poliovirus receptor
  K06517 CD96; CD96 antigen
  K16361 CRTAM, CD355; cytotoxic and regulatory T-cell molecule
IgLON family
  K06772 LSAMP, LAMP; limbic system-associated membrane protein
  K06773 OPCML, OBCAM; opioid binding protein/cell adhesion molecule-like
  K06774 HNT; neurotrimin
  K06775 NEGR1; neuronal growth regulator 1
DCC/UNC5 family
  K06765 DCC; deleted in colorectal carcinoma
  K06766 NEO1; neogenin
  K22654 IGDCC3, PUNK; immunoglobulin superfamily DCC subclass member 3
  K22657 IGDCC4, NOPE; immunoglobulin superfamily DCC subclass member 4
  K07521 UNC5; netrin receptor unc-5
ROBO family
  K06753 ROBO1; roundabout, axon guidance receptor 1
  K06754 ROBO2; roundabout, axon guidance receptor 2
  K06755 ROBO3; roundabout, axon guidance receptor 3
  K06784 ROBO4; roundabout, axon guidance receptor 4
Contactins
  K06759 CNTN1; contactin 1
  K06760 CNTN2; contactin 2
  K06761 CNTN3_4_5_6; contactin 3/4/5/6
L1 family
  K06550 L1CAM, CD171; L1 cell adhesion molecule
  K06758 CHL1; L1 cell adhesion molecule like protein
  K06756 NRCAM; neuronal cell adhesion molecule
  K16350 TIGIT; T-cell immunoreceptor with Ig and ITIM domains
  K06757 NFASC; neurofascin
  K06567 CD226, DNAM1; CD226 antigen
NGL family
  K16351 LRRC4, NGL2; netrin-G2 ligand
  K07523 LRRC4C, NGL1; netrin-G1 ligand
  K16360 LRRC4B, NGL3; netrin-G3 ligand
SALM family
  K16354 LRFN1, SALM2; leucine-rich repeat and fibronectin type-III domain-containing protein 1
  K16355 LRFN2, SALM1; leucine-rich repeat and fibronectin type-III domain-containing protein 2
  K16356 LRFN3, SALM4; leucine-rich repeat and fibronectin type-III domain-containing protein 3
  K16357 LRFN4, SALM3; leucine-rich repeat and fibronectin type-III domain-containing protein 4
  K16358 LRFN5, SALM5; leucine-rich repeat and fibronectin type-III domain-containing protein 5
Type II RPTP family
  K05695 PTPRF, LAR; receptor-type tyrosine-protein phosphatase F [EC:3.1.3.48]
  K06777 PTPRD; receptor-type tyrosine-protein phosphatase delta [EC:3.1.3.48]
  K06778 PTPRS; receptor-type tyrosine-protein phosphatase S [EC:3.1.3.48]
  K05693 PTPRM; receptor-type tyrosine-protein phosphatase mu [EC:3.1.3.48]
  K06776 PTPRK; receptor-type tyrosine-protein phosphatase kappa [EC:3.1.3.48]
  K16662 PTPRU; receptor-type tyrosine-protein phosphatase U [EC:3.1.3.48]
SLAM/CD2 family
  K06536 SLAMF1, CD150; signaling lymphocytic activation molecule family member 1
  K06479 CD48, BCM1; CD48 antigen
  K06570 LY9, CD229; lymphocyte antigen 9
  K06582 CD244; natural killer cell receptor 2B4
  K06511 CD84; CD84 antigen
  K16852 SLAMF6, CD352; SLAM family member 6
  K06733 SLAMF7, CD319; SLAM family member 7
  K16853 SLAMF8, CD353; SLAM family member 8
  K06449 CD2; T-cell surface glycoprotein CD2
  K06492 CD58, LFA3; CD58 antigen
SIGLEC family
  K06771 MAG, GMA, SIGLEC4; myelin associated glycoprotein
  K06548 SN, SIGLEC1, CD169; sialoadhesin
  K06467 CD22, SIGLEC2; CD22 antigen
Other
  K06547 ALCAM, CD166; activated leukocyte cell adhesion molecule
  K06534 MCAM, CD146; melanoma cell adhesion molecule
  K06767 DSCAM; Down syndrome cell adhesion molecule
  K06768 DSCAML1; Down syndrome cell adhesion molecule-like protein 1
  K06578 BCAM, LU, CD239; basal cell adhesion molecule
  K06499 CEACAM, CD66; carcinoembryonic antigen-related cell adhesion molecule
  K22655 IGSF9; immunoglobulin superfamily member 9
  K22656 IGSF9B; immunoglobulin superfamily member 9B
  K16353 SDK; protein sidekick
  K25874 KIRREL, NEPH; Kirrel/Neph family protein
  K22653 NPTN; neuroplastin
  K06535 BSG, CD147; basigin
  K28348 EMB, GP70; embigin
  K06266 CD47; CD47 antigen (Rh-related antigen, integrin-associated signal transducer)
  K06264 GP6; platelet glycoprotein VI
  K06514 THY1, CD90; Thy-1 cell surface antigen
  K06779 MADCAM1; mucosal vascular addressin cell adhesion molecule 1
  K06470 CD28; CD28 antigen
  K06512 LILR, CD85; leukocyte immunoglobulin-like receptor
  K20020 BOC; brother of CDO
  K25529 IZUMO1; izumo sperm-egg fusion protein 1
  K23116 HEPACAM; hepatocyte cell adhesion molecule
  K26107 FGFRL1, FGFR5; fibroblast growth factor receptor-like 1
  K22652 TMEM25; transmembrane protein 25

[Cadherins]
Major cadherins
  K05689 CDH1, CDHE, CD324; cadherin 1, type 1, E-cadherin
  K06736 CDH2, CDHN, CD325; cadherin 2, type 1, N-cadherin
  K06796 CDH3; cadherin 3, type 1, P-cadherin
  K06797 CDH4; cadherin 4, type 1, R-cadherin
  K06533 CDH5, CD144; cadherin 5, type 2, VE-cadherin
  K06798 CDH6; cadherin 6, type 2, K-cadherin
  K06799 CDH7; cadherin 7, type 2
  K06800 CDH8; cadherin 8, type 2
  K06801 CDH9; cadherin 9, type 2, T1-cadherin
  K06802 CDH10; cadherin 10, type 2, T2-cadherin
  K06803 CDH11; cadherin 11, type 2, OB-cadherin
  K06804 CDH12; cadherin 12, type 2, N-cadherin 2
  K06808 CDH13; cadherin 13, H-cadherin
  K06809 CDH15, CDH3, CDH14; cadherin 15, M-cadherin
  K06810 CDH16; cadherin 16, KSP-cadherin
  K06811 CDH17; cadherin 17, LI cadherin
  K06805 CDH18; cadherin 18, type 2
  K06806 CDH19; cadherin 19, type 2
  K06807 CDH20; cadherin 20, type 2
  K06812 CDH22; cadherin 22
  K06813 CDH23, USH1D; cadherin 23
  K06814 CDH24; cadherin-like 24
  K22658 CDH26; cadherin 26
  K07596 DSG1; desmoglein 1
  K07597 DSG2; desmoglein 2
  K07598 DSG3; desmoglein 3
  K07599 DSG4; desmoglein 4
  K07600 DSC1; desmocollin 1
  K07601 DSC2; desmocollin 2
  K07602 DSC3; desmocollin 3
  K04600 CELSR1; cadherin EGF LAG seven-pass G-type receptor 1
  K04601 CELSR2; cadherin EGF LAG seven-pass G-type receptor 2
  K04602 CELSR3; cadherin EGF LAG seven-pass G-type receptor 3
Protocadherins
  K16493 PCDHA; protocadherin alpha
  K16494 PCDHB; protocadherin beta
  K16495 PCDHGA; protocadherin gamma subfamily A
  K16496 PCDHGB; protocadherin gamma subfamily B
  K16497 PCDHGC; protocadherin gamma subfamily C
  K16498 PCDHD1; protocadherin delta 1
  K28835 PCDH8; protocadherin-8, delta 2
  K28836 PCDH10; protocadherin-10, delta 2
  K16499 PCDH12_17_18; protocadherin 12/17/18, delta 2
  K28837 PCDH19; protocadherin-19, delta 2
  K16500 PCDH15, USH1F; protocadherin-15
Cadherin related
  K16501 CDHR1, PCDH21; cadherin-related family member 1
  K16502 CDHR2, PCDH24, PCLKC; cadherin-related family member 2
  K16503 CDHR3, CDH28; cadherin-related family member 3
  K16504 CDHR4, CDH29; cadherin-related family member 4
  K16505 CDHR5, MUCDHL; cadherin-related family member 5
  K16507 DCHS1_2, PCDH16_23; protocadherin-16/23
  K16506 FAT1_3; protocadherin Fat 1/3
  K28839 FAT2; protocadherin Fat 2
  K16669 FAT4; protocadherin Fat 4
  K22659 CLSTN1; calsyntenin 1
  K22660 CLSTN2; calsyntenin 2
  K22661 CLSTN3; calsyntenin 3
  K27891 SHG; DE-cadherin
  K27892 CADN; neural-cadherin

[Integrins]
Integrin alpha subunits
  K06480 ITGA1, CD49a; integrin alpha 1
  K06481 ITGA2, CD49b; integrin alpha 2
  K06482 ITGA3, CD49c; integrin alpha 3
  K06483 ITGA4, CD49d; integrin alpha 4
  K06484 ITGA5, CD49e; integrin alpha 5
  K06485 ITGA6, CD49f; integrin alpha 6
  K06583 ITGA7; integrin alpha 7
  K06584 ITGA8; integrin alpha 8
  K06585 ITGA9; integrin alpha 9
  K06586 ITGA10; integrin alpha 10
  K06587 ITGA11; integrin alpha 11
  K06594 ITGAD, CD11d; integrin alpha D
  K06524 ITGAE, CD103; integrin alpha E
  K05718 ITGAL, CD11a; integrin alpha L
  K06461 ITGAM, CD11b; integrin alpha M
  K06487 ITGAV, CD51; integrin alpha V
  K06476 ITGA2B, CD41; integrin alpha 2B
  K06462 ITGAX, CD11c; integrin alpha X
Integrin beta subunits
  K05719 ITGB1, CD29; integrin beta 1
  K06464 ITGB2, CD18; integrin beta 2
  K06493 ITGB3, CD61; integrin beta 3
  K06525 ITGB4, CD104; integrin beta 4
  K06588 ITGB5; integrin beta 5
  K06589 ITGB6; integrin beta 6
  K06590 ITGB7; integrin beta 7
  K06591 ITGB8; integrin beta 8
  K29080 ITGBL1; integrin beta-like protein 1

[Lectins]
Selectins and C-type lectins
  K06494 SELE, CD62E; selectin, endothelial cell
  K06495 SELL, CD62L; selectin, lymphocyte
  K06496 SELP, CD62P; selectin, platelet
  K06563 CLEC4L_M, DC-SIGN, CD209, CD299; C-type lectin domain family 4 member L/M
  K10070 CLEC1B; C-type lectin domain family 1 member B
